cytoplasmic tRNA 2-thiolation protein 1
KEGG ortholog K14168
Symbol: CTU1, NCS6
EC: 2.7.7.-

Pathways
Sulfur relay system (map04122)

Functional classification
KEGG Orthology (KO) > Brite Hierarchies > Protein families: genetic information processing > Transfer RNA biogenesis
Transfer RNA biogenesis > Eukaryotic type > tRNA modification factors > Thiolation factors

Genes in model organisms
Homo sapiens (human): CTU1
Mus musculus (house mouse): Ctu1
Drosophila melanogaster (fruit fly): Ctu1
Caenorhabditis elegans (nematode): tut-1
Saccharomyces cerevisiae (budding yeast): NCS6
Arabidopsis thaliana (thale cress): AT1G76170, ROL5
Rattus norvegicus (rat): Ctu1
Danio rerio (zebrafish): ctu1
Schizosaccharomyces pombe (fission yeast): ctu1
Oryza sativa japonica (Japanese rice): CTU1, 9269998

References
Goehring AS et al. Urmylation: a ubiquitin-like pathway that functions during invasive growth and budding in yeast. Mol Biol Cell 14:4329-41 (2003) doi:10.1091/mbc.E03-02-0079
Schlieker CD et al. A functional proteomics approach links the ubiquitin-related modifier Urm1 to a tRNA modification pathway. Proc Natl Acad Sci U S A 105:18255-60 (2008) doi:10.1073/pnas.0808756105
